MNXR152718: Alpha amylase

Reaction: beta-limit dextrin (MNXM1103451) = Dextrin (MNXM737241)
Not balanced or not checked.
EC numbers: 3.2.1.1 (alpha-amylase)

The same reaction in each source database:
- BiGG AAMYL_1 (Alpha amylase): Dextrin C12H20O10 = Starch C12H20O10
